Reaction: NADP+ + Pyridoxine <-> H+ + NADPH + Pyridoxal (SABIO-RK)
Pathways: Metabolic pathways; Microbial metabolism in diverse environments; Vitamin B6 metabolism
KEGG Reaction: R01708
MetaNetX Reaction: MNXR103366
Rhea Reaction: 16130
MetaCyc Reaction: PYRIDOXINE-4-DEHYDROGENASE-RXN

Schizosaccharomyces pombe: pyridoxine 4-dehydrogenase (EC 1.1.1.65).
  - H+ + NADPH + Pyridoxal => NADP+ + Pyridoxine; rate law Michaelis-Menten; pH 7.5, 37 °C; concentration(Pyridoxal) 0.0002 M, Km(NADPH) 0.016 ± 0.0008 M
Schizosaccharomyces pombe: pyridoxine 4-dehydrogenase (EC 1.1.1.65), plr1 (O14295). Source: Purification, molecular cloning, and catalytic activity of Schizosaccharomyces pombe pyridoxal reductase. A possible additional family in the aldo-keto reductase superfamily (PMID 10438489).
  - Pyridoxal + NADPH + H+ => NADP+ + Pyridoxine; rate law Michaelis-Menten; pH 7.5, 37 °C; concentration(NADPH) 0.0002 M, Km(Pyridoxal) 0.000909 ± 8e-05 M, kcat/Km(Pyridoxal) 1028 M^-1 s^-1, kcat 0.935 s^-1